MNXR130661: HIV-1 retropepsin

Reaction: 4-Nitrophenylalanine-Glu-Ala-Nle-NH2 + Lys-Ala-Arg-Val-Nle = Lys-Ala-Arg-Val-Nle-(4-nitrophenylalanine)-Glu-Ala-Nle-NH2 + H2O
Not balanced or not checked.
Compounds:
- 4-Nitrophenylalanine-Glu-Ala-Nle-NH2 (MNXM166460; sabiorkM:26769)
- Lys-Ala-Arg-Val-Nle (MNXM168242; sabiorkM:26770)
- Lys-Ala-Arg-Val-Nle-(4-nitrophenylalanine)-Glu-Ala-Nle-NH2 (MNXM168243; sabiorkM:26695)
- H2O (WATER; mnx:WATER), H2O, charge 0, SMILES [H]O[H]
EC numbers: 3.4.23.16 (HIV-1 retropepsin)

The same reaction in each source database:
- SABIO-RK 11628: H2O + Lys-Ala-Arg-Val-Nle-(4-nitrophenylalanine)-Glu-Ala-Nle-NH2 = 4-Nitrophenylalanine-Glu-Ala-Nle-NH2 + Lys-Ala-Arg-Val-Nle
